Possible Homo sapiens genes, matched automatically to the figure's text: NDOR1, ISCU, NUBP1, CIAO1, ABCB7, NFU1
Possible Mus musculus genes, matched automatically to the figure's text: Ndor1, Iscu, Nubp1, Nubp2, Ciao1, Abcb7, Nfu1

Caption: Proposed differences in the localization of Fe-S cluster biogenesis proteins in S. cerevisiae versus mammalian cells. (A) Yeast mitochondria contain the basic Fe-S cluster biogenesis proteins, whereas cytosolic Fe-S cluster biogenesis has been proposed to depend on the export of a sulfur compound from mitochondria through the transporter Atm1 (ABCB7 in human cells). Further biogenesis in the cytoplasm depends on a distinct set of proteins, including Tah18, Dre2, Nbp35, Cfd1, Nar1 and Cia1, which are collectively referred to as CIA (cytosolic iron-sulfur assembly) proteins. (B) By contrast, in mammalian cells, it seems that most of the basic Fe-S cluster biogenesis proteins are expressed in mitochondria as well as in the cytosolic and/or nuclear compartment (nuclear localization of these proteins not represented in the figure). In addition, there are human counterparts to the proteins implicated in cytosolic Fe-S cluster biogenesis in yeast, including NDOR1 (homolog of Tah18), CIAPIN1, (homolog of Dre2), NUBP1 and NUBP2 (homologs of Nbp35 and Cfd1, respectively), and NARFL and CIAO1 (homologs of Nar1 and Cia1, respectively). To explain mitochondrial iron overload (which occurs as a consequence of disrupted Fe-S cluster biogenesis), it is possible that mitochondria depend on Fe-S cluster biogenesis to synthesize a molecule that functions as a regulatory signal. In the absence of this signal (i.e. when Fe-S cluster biogenesis is impaired), remodeling of nuclear transcription leads to mitochondrial iron overload, as the cell attempts to compensate for possible mitochondrial iron deficiency. Because mitochondrial iron overload probably contributes to disease pathogenesis in FRDA, ISCU myopathy and possibly several other diseases, elucidation of the details of this pathway might pave the way to new therapeutic interventions.
Paper: Biogenesis of iron-sulfur clusters in mammalian cells: new insights and relevance to human disease. Tracey A. Rouault. Dis Model Mech. 2012 Mar;5(2):155-164. PMC3291637, F2
Pathway figure: Proposed differences in the localization of Fe-S cluster biogenesis proteins in S
